In Silico and In Vitro studies of taiwan chingguan yihau (NRICM101) on TNFA/IL-1Beta-induced human lung cells
In Silico and In Vitro studies of taiwan chingguan yihau (NRICM101) on TNF-α/IL-1β-induced human lung cells. Yih-Dih Cheng, et al. Biomedicine (Taipei). 2022;12(3):56-71. PMC9629402, F7

Pathway analysis with target molecular of IL-1/TNF signaling.

Candidate Homo sapiens genes, from OCR of the figure and alias matching: TNF, LBP, TRAF6, CD14, FOS, ELK1, JUN, MAP3K7, TAB1, TRAF2, MAPKAPK2, COL1A1, IL6, TNFAIP6, CXCL8
Candidate Mus musculus genes, from OCR of the figure and alias matching: Tnf, Lbp, Traf6, Cd14, Fos, Elk1, Jun, Map3k7, Tab1, Traf2, Mapkapk2, Col1a1, Il6, Tnfaip6
